SEED subsystem: Sporulation-related Hypotheticals

Functional roles, each with the reactions it catalyses.

UDP-N-acetylglucosamine 1-carboxyvinyltransferase (EC 2.5.1.7)
  UDP-N-acetylglucosamine + Phosphoenolpyruvate <=> Phosphate + UDP-N-acetylglucosamine enolpyruvate (rxn00461)

Class: Clustering-based subsystems > Clustering-based subsystems